Causal activity model. Organism: Drosophila melanogaster.

1. protein xylosyltransferase activity, enabled by Oxt [PMID 11929872]
   input: UDP-alpha-D-xylose(2-) [FB:FBrf0149057, PMID 11929872]; Protein serine [FB:FBrf0149057, PMID 11929872]
   occurs in: Golgi membrane [GO_REF:0000024]
   part of: chondroitin sulfate proteoglycan biosynthetic process [PMID 11929872]
   provides input for step 2 (beta4GalT7 xylosylprotein 4-beta-galactosyltransferase activity) [FB:FBrf0149057, PMID 11929872]

2. xylosylprotein 4-beta-galactosyltransferase activity, enabled by beta4GalT7 [PMID 12215432]
   input: UDP-alpha-D-galactose(2-) [FB:FBrf0152109, PMID 12215432]
   occurs in: Golgi membrane [PMID 12244071]
   part of: chondroitin sulfate proteoglycan biosynthetic process [PMID 12215432]
   provides input for step 3 (beta3GalTII galactosylxylosylprotein 3-beta-galactosyltransferase activity) [FB:FBrf0152109, PMID 12215432]

3. galactosylxylosylprotein 3-beta-galactosyltransferase activity, enabled by beta3GalTII [PMID 18165227]
   input: UDP-alpha-D-galactose(2-) [FB:FBrf0204719, PMID 18165227]
   occurs in: Golgi membrane [GO_REF:0000024]
   part of: chondroitin sulfate proteoglycan biosynthetic process [GO_REF:0000024]
   provides input for step 4 (GlcAT-I galactosylgalactosylxylosylprotein 3-beta-glucuronosyltransferase activity) [FB:FBrf0204719, PMID 18165227]

4. galactosylgalactosylxylosylprotein 3-beta-glucuronosyltransferase activity, enabled by GlcAT-I [PMID 12511570]
   input: UDP-alpha-D-glucuronate(3-) [FB:FBrf0159030, PMID 12511570]
   occurs in: Golgi membrane [GO_REF:0000024]
   part of: chondroitin sulfate proteoglycan biosynthetic process [GO_REF:0000024]
   provides input for step 5 (Csgalnact glucuronylgalactosylproteoglycan 4-beta-N-acetylgalactosaminyltransferase activity) [FB:FBrf0159030, PMID 12511570]

5. glucuronylgalactosylproteoglycan 4-beta-N-acetylgalactosaminyltransferase activity, enabled by Csgalnact [PMID 41062067]
   input: UDP-N-acetyl-alpha-D-galactosamine(2-) [FB:FBrf0255270, GO_REF:0000024]
   occurs in: Golgi membrane [GO_REF:0000024]
   part of: chondroitin sulfate proteoglycan biosynthetic process [PMID 41062067]
   provides input for step 10 (Chsy N-acetylgalactosaminyl-proteoglycan 3-beta-glucuronosyltransferase activity) [FB:FBrf0255270, GO_REF:0000024]

6. N-acetylgalactosaminyl-proteoglycan 3-beta-glucuronosyltransferase activity, enabled by Chpf [GO_REF:0000024]
   occurs in: Golgi membrane [GO_REF:0000024]
   part of: chondroitin sulfate proteoglycan biosynthetic process [PMID 41062067]
   directly positively regulates (+) step 10 (Chsy N-acetylgalactosaminyl-proteoglycan 3-beta-glucuronosyltransferase activity) [FB:FBrf0255270, GO_REF:0000024]

7. glucuronosyl-N-acetylgalactosaminyl-proteoglycan 4-beta-N-acetylgalactosaminyltransferase activity, enabled by Chpf [GO_REF:0000024]
   occurs in: Golgi membrane [GO_REF:0000024]
   part of: chondroitin sulfate proteoglycan biosynthetic process [PMID 41062067]
   directly positively regulates (+) step 8 (Chsy glucuronosyl-N-acetylgalactosaminyl-proteoglycan 4-beta-N-acetylgalactosaminyltransferase activity) [FB:FBrf0255270, GO_REF:0000024]

8. glucuronosyl-N-acetylgalactosaminyl-proteoglycan 4-beta-N-acetylgalactosaminyltransferase activity, enabled by Chsy [GO_REF:0000024]
   input: UDP-N-acetyl-alpha-D-galactosamine(2-) [FB:FBrf0255270, GO_REF:0000024]
   occurs in: Golgi membrane [GO_REF:0000024]
   part of: chondroitin sulfate proteoglycan biosynthetic process [PMID 41062067]
   provides input for step 10 (Chsy N-acetylgalactosaminyl-proteoglycan 3-beta-glucuronosyltransferase activity) [FB:FBrf0255270, GO_REF:0000024]; step 9 (C4st chondroitin 4-sulfotransferase activity) [FB:FBrf0255270, GO_REF:0000024]

9. chondroitin 4-sulfotransferase activity, enabled by C4st [GO_REF:0000024]
   occurs in: Golgi apparatus [GO_REF:0000111]
   output: chondroitin sulfate [FB:FBrf0255270, GO_REF:0000024]
   part of: chondroitin sulfate proteoglycan biosynthetic process [PMID 36897575]

10. N-acetylgalactosaminyl-proteoglycan 3-beta-glucuronosyltransferase activity, enabled by Chsy [GO_REF:0000024]
   input: UDP-alpha-D-glucuronate(3-) [FB:FBrf0255270, GO_REF:0000024]
   occurs in: Golgi membrane [GO_REF:0000024]
   part of: chondroitin sulfate proteoglycan biosynthetic process [PMID 41062067]
   provides input for step 8 (Chsy glucuronosyl-N-acetylgalactosaminyl-proteoglycan 4-beta-N-acetylgalactosaminyltransferase activity) [FB:FBrf0255270, GO_REF:0000024]

Gene products: C4st, Chpf, Chsy, Csgalnact, GlcAT-I, Oxt, beta3GalTII, beta4GalT7

Model: Chondroitin sulfate proteoglycan biosynthetic process (Dmel)